Organism: Homo sapiens
Category: Metabolite Pathway / Metabolic

## Summary
Metabolites of Template3MB4 are predicted with biotransformer.

## Proteins
Cytochrome P450 3A4 (CYP3A4, P08684)

## Compounds and other labels in the diagram
Liver

## References
PMID 35536252, PMID 11181494, PMID 3460094, PMID 3267210

Pathway: Aclidinium Predicted Metabolism Pathway (SMP0174748, PW176426)